A KEGG ortholog group

[Reactions catalysed]
  4-Pyridoxate + Acceptor <=> 2-Methyl-3-hydroxy-5-formylpyridine-4-carboxylate + Reduced acceptor (R02993)

[Pathways]
  Vitamin B6 metabolism (map00750)
  Microbial metabolism in diverse environments (map01120)

[Functional classification]
  Enzymes > 1. Oxidoreductases > 1.1  Acting on the CH-OH group of donors > 1.1.99  With unknown physiological acceptors > 1.1.99.42  4-pyridoxic acid dehydrogenase

The ortholog described above: 4-pyridoxate dehydrogenase
KEGG ortholog K18611
EC: 1.1.99.42

[Cross-references]
  COG: COG2303

[References]
  Ge F et al. Gene identification and characterization of the pyridoxine degradative enzyme 4-pyridoxic acid dehydrogenase from the nitrogen-fixing symbiotic bacterium Mesorhizobium loti MAFF303099. J Biochem 143:603-9 (2008) doi:10.1093/jb/mvn010
